Magnesium Salicylate Action Pathway
Source: PathBank, through Pathway Commons. Organism: Homo sapiens.
The pairs below are inferred automatically from reactions and complexes. Any citations are for those, not for the pair itself.

Network:
- ALOX15 catalyses a step that precedes the step catalysed by GPX1 [PMID 1662607, 2217179, 2318885, 2377602, 2501828, 6816802 and 6 more].
- ALOX5 catalyses a step that precedes the step catalysed by GPX1 [PMID 3006030, 3118366, 3164719, 6816802, 8428933, 10549853 and 3 more]; LTA4H [PMID 1897988, 2995393, 3006030, 3118366, 3164719, 6322165 and 13 more].
- PLA2G4B catalyses a step that precedes the step catalysed by ALOX12, ALOX15, ALOX15B, ALOX5.
- PTGDS catalyses a step that precedes the step catalysed by AKR1C3 [PMID 8093029].
- PTGS1 catalyses a step that precedes the step catalysed by PTGES [PMID 1907252, 10922363, 11847219, 14511332]; PTGIS [PMID 1380156, 1907252, 2120373, 2491846, 4514999, 7947975 and 4 more]; PTGS2 [PMID 1380156, 4514999, 4521806, 4776443, 7947975, 9139685 and 9 more]; TBXAS1 [PMID 945611, 1380156, 1907252, 4514999, 7925341, 7947975 and 4 more].
- PTGS2 catalyses a step that precedes the step catalysed by PTGES [PMID 1907252, 10922363, 11847219, 14511332, 16373578]; PTGIS [PMID 1380156, 1907252, 2120373, 2491846, 4514999, 7947975 and 5 more]; PTGS1 [PMID 1380156, 4514999, 4521806, 4776443, 7947975, 9139685]; TBXAS1 [PMID 945611, 1380156, 4514999, 7925341, 7947975, 9139685 and 4 more].
- 5-HPETE is consumed under control of ALOX5, GPX1.
- Each of Lecithin, PC(14:0/20:4(5Z,8Z,11Z,14Z)), 1-myristoyl-sn-glycero-3-phosphocholine is consumed under control of PLA2G4B.
- 11,12-EET is consumed under control of EPHX2.
- dioxygen is consumed under control of CYP2U1, CYP4A11, CYP4F8.
- prostaglandin E2 is consumed under control of CBR1 [PMID 7005231, 18493841].
- prostaglandin H2 is consumed under control of PRXL2B [PMID 18006499, 20950588]; PTGDS [PMID 20667974]; PTGES [PMID 10922363, 12835322, 18682561]; PTGIS [PMID 15115769, 17641676]; TBXAS1 [PMID 7925341, 11297515, 11465543, 18264100].
- prostaglandin D2 is consumed under control of AKR1C3 [PMID 3862115, 15047184, 19010312, 19997560, 20036328].
- 15(S)-HPETE is consumed under control of CYP2C8; GPX1 [PMID 2501828].
- leukotriene B4 is consumed under control of CYP4F2 [PMID 9539102, 9799565].
- leukotriene A4 is consumed under control of LTA4H [PMID 2995393, 6490615]; LTC4S [PMID 7937884, 8052639].
- arachidonic acid is consumed under control of ALOX12B [PMID 30258081]; ALOX12 [PMID 17027136]; ALOX15B, CYP2E1, CYP2J2, CYP2U1, CYP4F8, PLA2G4B; ALOX15 [PMID 8305483, 23872364]; ALOX5 [PMID 18295198, 18951527, 30258081]; CYP2B6, CYP2C8 [PMID 12675279]; CYP4A11, CYP4F3 [PMID 30259074]; PTGS1 [PMID 9266823, 10718109, 12538810, 12545150, 16141368, 20933508]; PTGS2 [PMID 8621535, 9266823, 10718109, 12538810, 18297109, 21857970 and 1 more].
- glutathione is consumed under control of GPX1 [PMID 10833429, 10919671, 12398934, 12829378, 23152058, 25047527]; LTC4S.
- leukotriene C4 is consumed under control of GGT1 [PMID 6122208, 21447318].
- prostaglandin G2 is consumed under control of PTGS1, PTGS2 [PMID 1380156, 4514999, 7947975, 9139685].
- Each of 11H-14,15-EETA, 15H-11,12-EETA is consumed under control of CYP2C8.
- Each of 14,15-EET, 5,6-EET, 8,9-EET is consumed under control of EPHX2 [PMID 12468260, 15096040].
- 5-HPETE is used to produce 5(S)-HETE, glutathione disulfide, leukotriene A4.
- Each of Lecithin, PC(14:0/20:4(5Z,8Z,11Z,14Z)) is used to produce 1-myristoyl-sn-glycero-3-phosphocholine, arachidonic acid.
- 11,12-EET is used to produce (5Z,8Z,14Z)-11,12-dihydroxyicosatrienoic acid.
- dioxygen is used to produce 20-HETE, water.
- prostaglandin E2 is used to produce prostaglandin F2alpha [PMID 7005231, 18493841]; prostaglandin A2 [PMID 2717650, 5903721].
- prostaglandin I2 is used to produce 6-oxoprostaglandin F1alpha [PMID 15115769].
- prostaglandin H2 is used to produce prostaglandin E2 [PMID 10922363, 12835322, 18682561]; prostaglandin I2 [PMID 15115769, 17641676]; prostaglandin F2alpha [PMID 10622721, 14979715, 16475787, 18006499, 20950588]; prostaglandin D2 [PMID 11672424, 12627223, 20667974]; thromboxane A2 [PMID 7925341, 11465543].
- prostaglandin D2 is used to produce prostaglandin J2 [PMID 11907120]; 11-epi-prostaglandin F2alpha [PMID 3862115, 15047184].
- 12(S)-HPETE is used to produce 12(S)-HETE [PMID 6816802, 8428933, 11115402]; 12-oxo-ETE.
- thromboxane A2 is used to produce thromboxane B2 [PMID 1059088, 11297515].
- 15(S)-HPETE is used to produce 15(S)-HETE [PMID 2501828]; 11H-14,15-EETA, 15H-11,12-EETA, 5,6-Ep-15S-HETE, glutathione disulfide.
- 20-hydroxy-leukotriene B4 is used to produce 20-hydroxy-20-oxoleukotriene B4.
- leukotriene B4 is used to produce 20-hydroxy-leukotriene B4 [PMID 9539102, 9799565]; 12-dehydro-leukotriene B4 [PMID 8394361, 8576264, 9461497].
- leukotriene A4 is used to produce leukotriene B4 [PMID 2995393, 6490615]; leukotriene C4 [PMID 7937884, 8052639].
- arachidonic acid is used to produce 11,12-EET, 12(R)-HPETE, 12(S)-HPETE, 14,15-EET, 15(S)-HPETE, 16(R)-HETE, 19(S)-HETE, 20-HETE, 5,6-EET, 5-HPETE, 8(S)-HPETE, 8,9-EET, 8beta-prostane, Lecithin, PC(14:0/20:4(5Z,8Z,11Z,14Z)), prostaglandin G2, water.
- glutathione is used to produce 15(S)-HETE, 5(S)-HETE, glutathione disulfide, leukotriene C4.
- leukotriene C4 is used to produce L-glutamic acid; leukotriene D4 [PMID 6122208, 21447318].
- prostaglandin J2 is used to produce 13,14-dihydro-Delta(12)-prostaglandin J2 [PMID 11907120].
- prostaglandin C2 is used to produce prostaglandin B2 [PMID 234423, 11301410].
- prostaglandin G2 is used to produce prostaglandin H2 [PMID 1380156, 4514999, 7947975, 9139685].
- prostaglandin A2 is used to produce prostaglandin C2 [PMID 234423, 11301410].
- 13,14-dihydro-Delta(12)-prostaglandin J2 is used to produce 15-deoxy-Delta(12,14)-prostaglandin J2 [PMID 11907120].
- 6-oxoprostaglandin F1alpha is used to produce 6-oxoprostaglandin E1.
- 5(S)-HETE is used to produce 5-oxo-ETE [PMID 1326548].
- thromboxane B2 is used to produce 11-dehydro-thromboxane B2 [PMID 3461463, 3823488, 8200461].
- 8beta-prostane is used to produce 2,3-dinor-8-epi-prostaglandin F1alpha, 2,3-dinor-8-epi-prostaglandin F2alpha.
- 11H-14,15-EETA is used to produce 11,14,15-trihydroxy-(5Z,8Z,12E)-icosatrienoic acid.
- 12(R)-HPETE is used to produce 12(R)-HETE [PMID 6816802, 8428933, 11115402].
- 14,15-EET is used to produce (5Z,8Z,11Z)-14,15-dihydroxyicosatrienoic acid [PMID 12468260, 15096040].
- 15H-11,12-EETA is used to produce 11,12,15-THETA.
- 5,6-EET is used to produce 5,6-DHET [PMID 12468260, 15096040].
- 8(S)-HPETE is used to produce 8(S)-HETE.
- 8,9-EET is used to produce (5Z,11Z,14Z)-8,9-dihydroxyicosatrienoic acid [PMID 12468260, 15096040].
- 5,6-Ep-15S-HETE is used to produce leukotriene A4.
- 1-myristoyl-sn-glycero-3-phosphocholine is used to produce Lecithin, PC(14:0/20:4(5Z,8Z,11Z,14Z)).
- AKR1C3 controls production of 11-epi-prostaglandin F2alpha [PMID 3862115, 15047184].
- ALOX12 controls production of 12(S)-HPETE [PMID 2217179, 2318885, 2377602, 8334154].
- ALOX12B controls production of 12(R)-HPETE [PMID 9618483].
- ALOX15 controls production of 15(S)-HPETE [PMID 1662607, 8334154, 11839751, 17662651, 18570379].
- ALOX15B controls production of 8(S)-HPETE.
- ALOX5 controls production of 5-HPETE; leukotriene A4 [PMID 3006030, 3118366, 3164719].
- CBR1 controls production of prostaglandin F2alpha [PMID 7005231, 18493841].
- CYP2B6 controls production of 11,12-EET [PMID 8651708]; 14,15-EET, 5,6-EET, 8,9-EET [PMID 8631948, 8651708, 8913342, 11451964].
- CYP2C8 controls production of 11,12,15-THETA, 11,14,15-trihydroxy-(5Z,8Z,12E)-icosatrienoic acid, 11H-14,15-EETA, 15H-11,12-EETA, 16(R)-HETE.
- Each of CYP2E1, CYP2J2 controls production of 19(S)-HETE.
- CYP2U1 controls production of 19(S)-HETE, water; 20-HETE [PMID 9618440, 12432928, 14660610, 15258110, 15611369].
- CYP4A11 controls production of water; 20-HETE [PMID 9618440, 12432928, 14660610, 15258110, 15611369, 30259074].
- CYP4F2 controls production of 20-hydroxy-leukotriene B4 [PMID 9539102, 9799565].
- CYP4F3 controls production of 20-HETE [PMID 30259074].
- CYP4F8 controls production of 20-HETE, water.
- EPHX2 controls production of (5Z,11Z,14Z)-8,9-dihydroxyicosatrienoic acid, (5Z,8Z,11Z)-14,15-dihydroxyicosatrienoic acid, (5Z,8Z,14Z)-11,12-dihydroxyicosatrienoic acid, 5,6-DHET [PMID 12468260, 15096040].
- GGT1 controls production of L-glutamic acid; leukotriene D4 [PMID 6122208, 21447318].
- GPX1 controls production of 15(S)-HETE [PMID 2501828]; glutathione disulfide; 5(S)-HETE [PMID 6816802, 8428933, 10549853, 11115402].
- LTA4H controls production of leukotriene B4 [PMID 2827578, 2995393, 6490615, 17371808, 20840853].
- LTC4S controls production of leukotriene C4 [PMID 7937884, 8052639, 10666225].
- PLA2G4B controls production of 1-myristoyl-sn-glycero-3-phosphocholine, Lecithin, PC(14:0/20:4(5Z,8Z,11Z,14Z)), arachidonic acid.
- PRXL2B controls production of prostaglandin F2alpha [PMID 18006499, 20950588].
- PTGDS controls production of prostaglandin D2 [PMID 20667974].
- PTGES controls production of prostaglandin E2 [PMID 10922363, 12835322, 17369862, 18682561, 19428335, 20042640].
- PTGIS controls production of prostaglandin I2 [PMID 15115769, 17641676].
- Each of PTGS1, PTGS2 controls production of prostaglandin H2 [PMID 1380156, 4514999, 7947975, 9139685]; prostaglandin G2 [PMID 4521806, 4776443].
- TBXAS1 controls production of thromboxane A2 [PMID 7925341, 11465543].
- Each of 5-HPETE, 15(S)-HPETE, leukotriene A4 reacts with glutathione.
- dioxygen reacts with arachidonic acid.
- arachidonic acid reacts with 1-myristoyl-sn-glycero-3-phosphocholine.

Genes (29): AKR1C3, ALOX12, ALOX12B, ALOX15, ALOX15B, ALOX5, CBR1, CYP2B6, CYP2C8, CYP2E1, CYP2J2, CYP2U1, CYP4A11, CYP4F2, CYP4F3, CYP4F8, EPHX2, GGT1, GPX1, LTA4H, LTC4S, PLA2G4B, PRXL2B, PTGDS, PTGES, PTGIS, PTGS1, PTGS2, TBXAS1
Small molecules (65): (5Z,11Z,14Z)-8,9-dihydroxyicosatrienoic acid; (5Z,8Z,11Z)-14,15-dihydroxyicosatrienoic acid; (5Z,8Z,14Z)-11,12-dihydroxyicosatrienoic acid; 1-myristoyl-sn-glycero-3-phosphocholine; 11,12,15-THETA; 11,12-EET; 11,14,15-trihydroxy-(5Z,8Z,12E)-icosatrienoic acid; 11-dehydro-thromboxane B2; 11-epi-prostaglandin F2alpha; 11H-14,15-EETA; 12(R)-HETE; 12(R)-HPETE; 12(S)-HETE; 12(S)-HPETE; 12-dehydro-leukotriene B4; 12-oxo-ETE; 13,14-dihydro-Delta(12)-prostaglandin J2; 14,15-EET; 15(S)-HETE; 15(S)-HPETE; 15-deoxy-Delta(12,14)-prostaglandin J2; 15H-11,12-EETA; 16(R)-HETE; 19(S)-HETE; 2,3-dinor-8-epi-prostaglandin F1alpha; 2,3-dinor-8-epi-prostaglandin F2alpha; 20-HETE; 20-hydroxy-20-oxoleukotriene B4; 20-hydroxy-leukotriene B4; 5(S)-HETE; 5,6-DHET; 5,6-EET; 5,6-Ep-15S-HETE; 5-HPETE; 5-oxo-ETE; 6-oxoprostaglandin E1; 6-oxoprostaglandin F1alpha; 8(S)-HETE; 8(S)-HPETE; 8,9-EET; 8beta-prostane; L-glutamic acid; Lecithin; PC(14:0/20:4(5Z,8Z,11Z,14Z)); arachidonic acid; dioxygen; glutathione; glutathione disulfide; leukotriene A4; leukotriene B4; leukotriene C4; leukotriene D4; prostaglandin A2; prostaglandin B2; prostaglandin C2; prostaglandin D2; prostaglandin E2; prostaglandin F2alpha; prostaglandin G2; prostaglandin H2; prostaglandin I2; prostaglandin J2; thromboxane A2; thromboxane B2; water